RHOA (ras homolog family member A) (part 1 of 2)
Homo sapiens, CollecTRI2

Regulator class: candidate transcription cofactor
Content: signed links from curated resources and from text mining of abstracts (ExTRI2); counts in brackets are statements of an increase or a decrease

Activated targets (325):
- DLG4: ExTRI2; PMID 34759285
- PTPN1: ExTRI2; PMID 16644720, 24896565
- ODC1: ExTRI2; PMID 12816757, 9661886
- ACVRL1 (activin A receptor like type 1): ExTRI2 (2 up, 0 down); PMID 33708809
- ICOS: ExTRI2; PMID 29398449
- CASR: ExTRI2; PMID 33660517
- CLEC7A (C-type lectin domain containing 7A): ExTRI2; PMID 31964711
- ACTA2: ExTRI2 (3 up, 0 down); PMID 30195793, 24840563, 35324411, 33792148
- TRPC4: ExTRI2; PMID 26755577
- FN1 (fibronectin 1): ExTRI2 (24 up, 0 down); PMID 18434385, 18356410, 21804090, 23389455, 27220778, 27470217, 19755152, 27734223 and 7 more
- CYP24A1: ExTRI2; PMID 19015318
- PTK2: ExTRI2 (15 up, 1 down); PMID 21935930, 23689132, 15923313, 15942116, 30773340, 19798549, 31692057, 37858338 and 7 more
- PAK2: ExTRI2; PMID 24025335
- ARHGEF28: ExTRI2; PMID 23493395
- CEBPA: ExTRI2; PMID 28472098
- PANX1: ExTRI2 (2 up, 0 down); PMID 34301959
- MYL11: ExTRI2 (3 up, 0 down); PMID 25144196, 36834937, 26701676
- NOS2: ExTRI2 (4 up, 6 down); PMID 29437011, 14572607, 22865386, 11641777, 12948935, 24296316, 23361851, 18411229
- PSEN1: ExTRI2; PMID 37302068
- HMGCR: ExTRI2; PMID 23166513
- PTGS2 (prostaglandin-endoperoxide synthase 2): ExTRI2 (7 up, 2 down); PMID 16088958, 31680771, 21907186, 17615156, 23401561, 12857884, 15140945, 22420753 and 2 more
- BCL2L1: ExTRI2 (4 up, 1 down); PMID 29949791, 24351810, 27888624, 35895037
- PPP1R12A: ExTRI2 (11 up, 1 down); PMID 36043455, 28329735, 19794400, 37925134, 12530938, 31638192, 34994155, 21464390 and 8 more
- CXCL16: ExTRI2 (2 up, 0 down); PMID 29326688, 29800106
- JUNB: ExTRI2; PMID 30266829
- SLC9A3: ExTRI2 (4 up, 0 down); PMID 10893221, 11125205, 17686951, 21832242
- STARD8: ExTRI2 (2 up, 0 down); PMID 23552697, 31037159
- PRKCG: ExTRI2; PMID 10198335
- SYT1: ExTRI2; PMID 29497378
- PARP1: ExTRI2 (2 up, 0 down); PMID 23652727, 28608226
- HGF: ExTRI2 (13 up, 0 down); PMID 21148681, 24939420, 22740630, 31590238
- ECT2: ExTRI2 (2 up, 0 down); PMID 30726115, 31888991
- TNFRSF13C: ExTRI2; PMID 22438996
- PPP1R14A (protein phosphatase 1 regulatory inhibitor subunit 14A): ExTRI2 (3 up, 0 down); PMID 15814590, 16179599, 24449418
- TNC: ExTRI2 (4 up, 0 down); PMID 18269918, 18059623, 21705668, 19040616, 16990566
- DIAPH2: ExTRI2; PMID 32705984
- PRKD1: ExTRI2 (4 up, 0 down); PMID 19173301, 20559774, 21747165, 28017639, 22986288, 24345679
- PRB2: ExTRI2; PMID 24658119
- PRDX4: ExTRI2; PMID 35804959
- NFAT5: ExTRI2 (3 up, 0 down); PMID 23389455
- PLAU: ExTRI2 (2 up, 0 down); PMID 27600294, 20698552
- PKD2 (polycystin 2, transient receptor potential cation channel): ExTRI2 (2 up, 0 down); PMID 18388856
- PLA2G7: ExTRI2 (2 up, 0 down); PMID 21052011
- VEGFA: ExTRI2 (14 up, 3 down); PMID 21866623, 22699054, 18356691, 22907703, 32377503, 17156434, 24351810, 15598682 and 7 more
- SORT1: ExTRI2 (2 up, 0 down); PMID 23895422
- PPP3CA: ExTRI2 (2 up, 1 down); PMID 19542562, 29449645, 26459764
- MYOG: ExTRI2 (2 up, 0 down); PMID 9804789, 15252113, 31165762, 31719873
- TNF: ExTRI2 (6 up, 2 down); PMID 29253460, 16740276, 12730857, 21756816, 17018860, 22301607, 20473500
- NR3C1: ExTRI2; PMID 16469733
- VPS33B: ExTRI2; PMID 26399659
- NTF3: ExTRI2 (3 up, 0 down); PMID 22544632
- TAGLN: ExTRI2 (3 up, 0 down); PMID 17699803, 11035001, 12734104
- KALRN: ExTRI2; PMID 18096806
- SKP2: ExTRI2 (3 up, 0 down); PMID 20805359, 21526108, 15096506
- CCL8: ExTRI2; PMID 21600098
- TRIO: ExTRI2 (2 up, 0 down); PMID 10948190, 18096806
- SERPINE1: ExTRI2 (10 up, 1 down); PMID 16973169, 23479762, 10500210, 21768189, 21174002, 29535813, 21628952, 18255094
- MAL: ExTRI2; PMID 18477564, 29377108, 15170389
- STAG3: ExTRI2; PMID 35941537
- HSPB1: ExTRI2; PMID 15837833
- MYC: ExTRI2 (2 up, 1 down); PMID 22510296, 28712859, 35895037
- PDCD1LG2: ExTRI2; PMID 33014879
- MYH14 (myosin heavy chain 14): ExTRI2 (2 up, 0 down); PMID 21946234, 16129829, 32664526, 15133124
- DIAPH1: ExTRI2 (4 up, 1 down); PMID 17940061, 29035824, 24950964, 16109481, 32005666, 35716954, 24126053, 21451048 and 2 more
- RGCC: ExTRI2 (3 up, 0 down); PMID 17327222, 31250246, 18373239
- PDP1: ExTRI2; PMID 30226812
- VDR: ExTRI2; PMID 35560280
- PTGES (prostaglandin E synthase): ExTRI2 (5 up, 0 down); PMID 21907186
- SMPD2: ExTRI2; PMID 24698977
- IQGAP1: ExTRI2; PMID 22992742
- ABCB1: ExTRI2 (15 up, 1 down); PMID 24882643, 22982667, 23303573, 31444231, 27888624, 18922976, 24896565, 23508810 and 3 more
- CCN2 (cellular communication network factor 2): ExTRI2 (41 up, 1 down); PMID 18287089, 12951326, 17452038, 33273492, 12947014, 17215322, 15970428, 25759205 and 27 more
- MYBBP1A (MYB binding protein 1a): ExTRI2; PMID 11160820, 11877391
- PDXP: ExTRI2; PMID 28502289
- PLA2G4A: ExTRI2; PMID 27771900, 12576304
- PKN1: ExTRI2 (5 up, 1 down); PMID 31564129, 31125460, 28222172, 16109481, 21351730, 15980430, 8571127, 31456795
- SVIL: ExTRI2; PMID 29954442
- CDC42: ExTRI2 (6 up, 2 down); PMID 31977180, 11179414, 17712627, 20453885, 14507966, 22893699, 28635959, 15591411
- MYOCD: ExTRI2 (4 up, 0 down); PMID 16397143, 17699803, 22129233, 22615115, 22275376
- SUN2: ExTRI2 (2 up, 0 down); PMID 32710480
- LPL (lipoprotein lipase): ExTRI2 (3 up, 0 down); PMID 15681706, 21147877
- TLR4: ExTRI2; PMID 29883671
- SPARC: ExTRI2; PMID 31062076
- PTPRA: ExTRI2; PMID 22545146
- MYL12B: ExTRI2; PMID 14592950, 11673466
- CCNG1: ExTRI2; PMID 12730683
- RDX: ExTRI2; PMID 23508810, 14732730
- EPHB1: ExTRI2 (4 up, 0 down); PMID 14569089, 10066681
- MYH9: ExTRI2; PMID 28900514
- ALDH1A1: ExTRI2; PMID 24577091
- CCR5: ExTRI2; PMID 25691588
- CDK4 (cyclin dependent kinase 4): ExTRI2; PMID 30753603, 19372585
- DNM2: ExTRI2; PMID 29744878
- MMP3 (matrix metallopeptidase 3): ExTRI2 (2 up, 0 down); PMID 18571835, 19322910, 23022473
- MAPK1: ExTRI2 (12 up, 4 down); PMID 23770849, 8668187, 19074159, 15855657, 10066681, 18505685, 15009099, 9171350 and 5 more
- TRPC1: ExTRI2; PMID 26336927
- PLD2: ExTRI2; PMID 15993039
- MAEA: ExTRI2; PMID 23536307
- REG1A: ExTRI2; PMID 15109306
- PAK1 (p21 (RAC1) activated kinase 1): ExTRI2 (3 up, 1 down); PMID 20453885, 30005970, 19359598, 14575865
- RAC1: ExTRI2 (12 up, 15 down); PMID 11279039, 31977180, 21816966, 32705984, 25107911, 11179414, 20696841, 19359598 and 14 more
- PLD1: ExTRI2 (8 up, 0 down); PMID 15993039, 22674271, 10037681, 10425391, 12525155, 32198492, 11000525
- CCND1: ExTRI2 (11 up, 4 down); PMID 30753603, 18045963, 16776827, 28222172, 14726536, 19730435, 35804959, 22510296 and 8 more
- TGFB1: ExTRI2 (13 up, 3 down); PMID 33936062, 20511342, 20980390, 27470217, 21975875, 29744878, 26489627, 36625201 and 7 more
- ARHGEF2: ExTRI2 (4 up, 0 down); PMID 32692911, 20089843, 21750657, 34968454, 12496377
- RAPGEF3 (Rap guanine nucleotide exchange factor 3): ExTRI2 (2 up, 0 down); PMID 32992982, 28278256
- MSN: ExTRI2 (10 up, 0 down); PMID 20429915, 15031678, 18665217, 30955841, 31750823, 23508810, 11867620, 18308736 and 2 more
- RPS6KB1: ExTRI2 (3 up, 0 down); PMID 29949791, 24351810
- PECAM1: ExTRI2; PMID 21866623
- LIMK1: ExTRI2 (5 up, 0 down); PMID 29787735, 28791377, 22328514, 32002125, 31112612, 19679840, 33126743, 34146643 and 1 more
- MAP2K4: ExTRI2; PMID 15492006
- APP: ExTRI2 (2 up, 0 down); PMID 24305806, 27246255
- IL6: ExTRI2 (10 up, 1 down); PMID 16960103, 10359565, 29253460, 16030249, 30597230, 22783434, 30145800, 35652821 and 1 more
- BACE1: ExTRI2; PMID 37302068
- SREBF1: ExTRI2 (2 up, 0 down); PMID 22031849, 30902980
- RETNLB: ExTRI2; PMID 33660517
- CCL2: ExTRI2; PMID 29253460
- MMP2: ExTRI2 (20 up, 2 down); PMID 29642915, 29949791, 23523587, 19793106, 32421147, 18619957, 25596714, 15728253 and 10 more
- MYL2: ExTRI2 (6 up, 0 down); PMID 11922901, 22847784, 33156861, 34512781, 30846413, 37099960, 23571382, 29361525
- MUL1 (mitochondrial E3 ubiquitin protein ligase 1): ExTRI2; PMID 36758801
- IGHMBP2: ExTRI2 (2 up, 1 down); PMID 19608972, 19893564
- SNAI2: ExTRI2 (3 up, 0 down); PMID 27250838, 22210108, 29574800
- MLC1: ExTRI2 (5 up, 1 down); PMID 36043455, 29535813, 34820002, 32002125, 25502110, 31103261, 32025757, 18612239 and 3 more
- CXCR4: ExTRI2; PMID 25691588
- MITF: ExTRI2; PMID 35322197
- MAPK12: ExTRI2; PMID 11238375
- TGM1: ExTRI2; PMID 12401808
- MRTFB: ExTRI2; PMID 33419969
- MMP9 (matrix metallopeptidase 9): ExTRI2 (20 up, 3 down); PMID 29642915, 26782071, 14644158, 35106464, 20418905, 17217414, 33369147, 32421147 and 10 more
- GLS: ExTRI2; PMID 27532209, 26833123
- ICMT (isoprenylcysteine carboxyl methyltransferase): ExTRI2; PMID 20798596
- ACTR3: ExTRI2; PMID 34512781
- IGFBP2: ExTRI2; PMID 35833297
- VIM: ExTRI2 (6 up, 2 down); PMID 27250838, 32028827, 33792148, 33388549, 12529425, 27277835, 28743511, 31933847 and 2 more
- NOD2: ExTRI2 (2 up, 0 down); PMID 35652821
- IL23A: ExTRI2; PMID 27889761
- GATA4: ExTRI2 (2 up, 0 down); PMID 11641276, 21318349
- ELK1: ExTRI2; PMID 22544632
- UTRN: ExTRI2 (7 up, 0 down); PMID 15963030, 37278388, 36720358
- CD70: ExTRI2; PMID 26828592
- COL1A2 (collagen type I alpha 2 chain): ExTRI2 (4 up, 0 down); PMID 17217948
- CTNNB1: ExTRI2 (7 up, 4 down); PMID 37864185, 22720799, 25001480, 32210573, 29377108, 35804959, 22243225, 28865751 and 3 more
- DNM1L: ExTRI2; PMID 29953931
- F3: ExTRI2 (7 up, 0 down); PMID 12692008, 25490770, 31577094, 26487003, 17141748, 14988229, 26852662
- MAP2K1: ExTRI2 (2 up, 0 down); PMID 24296316, 15492006
- NPPA: ExTRI2 (5 up, 0 down); PMID 11922901, 18332105, 10843871, 8940118
- ARF1: ExTRI2; PMID 22453919
- DES: ExTRI2; PMID 17699803
- ARHGEF12: ExTRI2; PMID 35776338, 19265163
- HMGA2: ExTRI2; PMID 12730683
- CFTR: ExTRI2; PMID 37715489, 15546864
- EFNB3: ExTRI2; PMID 23825607
- MUC5AC: ExTRI2 (3 up, 0 down); PMID 26245530, 32035951, 31831011
- CAV1: ExTRI2; PMID 17121865, 27442426
- MMP14: ExTRI2 (3 up, 0 down); PMID 15992376, 15059909, 19487339
- VCL: ExTRI2 (3 up, 0 down); PMID 21071443, 35354317, 18342366, 26363224
- MYL9: ExTRI2; PMID 36139129
- SPHK1: ExTRI2 (2 up, 0 down); PMID 23658376
- MYH7: ExTRI2; PMID 15923313
- MX1: ExTRI2; PMID 19322910
- CNN2: ExTRI2; PMID 23499442
- DYRK1B: ExTRI2 (2 up, 0 down); PMID 12902328
- PIK3C2B: ExTRI2; PMID 22984590
- MMP1: ExTRI2 (3 up, 0 down); PMID 38026238, 15728253
- PPBP: ExTRI2 (3 up, 0 down); PMID 37059017
- PCNA: ExTRI2 (2 up, 0 down); PMID 15643515, 35804959
- ARAP3: ExTRI2; PMID 15296756
- SCNN1A: ExTRI2; PMID 25164814
- MYD88: ExTRI2 (2 up, 0 down); PMID 35652821
- FSCN1: ExTRI2; PMID 30542700
- ADORA2A: ExTRI2; PMID 12234786
- YAP1: ExTRI2 (26 up, 5 down); PMID 34112743, 32325008, 25101858, 29949791, 30341888, 37046308, 27389190, 35121738 and 28 more
- ITGB1 (integrin subunit beta 1): ExTRI2; PMID 16461842
- DSG1: ExTRI2; PMID 23940119
- PIK3R1: ExTRI2; PMID 22986288, 15838290
- HDAC1: ExTRI2; PMID 24658119
- ACTG2: ExTRI2; PMID 27704140
- GSN: ExTRI2; PMID 35804959, 35559994
- CCNA1: ExTRI2 (2 up, 0 down); PMID 26409448
- ARHGAP24: ExTRI2; PMID 21911940, 26725196, 23763313
- GPLD1: ExTRI2 (39 up, 5 down); PMID 10623615, 9113419, 11171620, 7797474, 15572519, 8626786, 10198345, 15150446 and 19 more
- RUNX2: ExTRI2 (6 up, 2 down); PMID 21520068, 27612439, 19174467, 16160744, 19113908, 22615126
- TGM2: ExTRI2 (2 up, 0 down); PMID 37811653
- CIT: ExTRI2 (2 up, 0 down); PMID 12781320, 21849473, 20971191, 10723134
- MYOD1: ExTRI2 (2 up, 0 down); PMID 15225621, 9658178, 17684061, 15252113
- RADIL: ExTRI2; PMID 33482197
- SLC5A5: ExTRI2; PMID 30217930
- GCSAM: ExTRI2; PMID 29908210
- PRKCA: ExTRI2; PMID 11284700
- HIF1A: ExTRI2 (9 up, 1 down); PMID 15598682, 21866623, 18356691, 22336585, 30831131, 26323527, 29377108, 12697836
- APAF1: ExTRI2; PMID 29743821
- CDK2: ExTRI2 (4 up, 0 down); PMID 15643515, 12816757, 33246103
- KANK1: ExTRI2; PMID 28284839
- TGFB2: ExTRI2 (3 up, 0 down); PMID 26225425, 19322910, 30232004
- ICAM1: ExTRI2 (18 up, 1 down); PMID 22226621, 16166569, 15557193, 16543492, 19483084, 22346780, 22124782, 29339086 and 5 more
- CCNA2: ExTRI2 (2 up, 0 down); PMID 12730683, 32025757
- GSTP1: ExTRI2; PMID 27888624
- MAPK14: ExTRI2 (5 up, 0 down); PMID 21224381, 30145800, 15837833, 31323253, 17369826
- PIP4K2C: ExTRI2 (2 up, 0 down); PMID 21538148, 10744700, 15448132
- SHROOM2: ExTRI2; PMID 30683844
- ITGAL: ExTRI2 (6 up, 0 down); PMID 18292502, 14738762, 11254681
- WASL: ExTRI2 (2 up, 0 down); PMID 34512781, 22893699
- PTEN: ExTRI2 (5 up, 0 down); PMID 22986288, 15793569, 26358398, 17581634, 22244698, 24434521
- BCL2: ExTRI2 (8 up, 5 down); PMID 21482669, 11882313, 9394801, 22504301, 11231287, 18031796, 17234627, 37171014 and 4 more
- NR4A3: ExTRI2; PMID 16005304
- CRP (C-reactive protein): ExTRI2 (2 up, 0 down); PMID 19571581
- ILK: ExTRI2; PMID 15970428
- GRK2: ExTRI2; PMID 24018045
- FOS: ExTRI2 (14 up, 0 down); PMID 9351440, 20213575, 9950815, 10843867, 10648599, 9920930, 15068801, 12242287 and 4 more
- PRAP1: ExTRI2 (3 up, 0 down); PMID 28104444
- DSTN: ExTRI2 (2 up, 0 down); PMID 34559579
- MAP3K10: ExTRI2; PMID 28265821
- TACR1: ExTRI2; PMID 37454559
- CFL1: ExTRI2 (4 up, 3 down); PMID 29787735, 26116501, 25485583, 29751634, 23434647, 35559994, 32025757, 25261370 and 7 more
- HSPA6: ExTRI2; PMID 32154766
- GSK3B: ExTRI2; PMID 31483951
- E2F1 (E2F transcription factor 1): ExTRI2; PMID 15643515
- EZR: ExTRI2 (5 up, 0 down); PMID 19550117, 33686240, 23324271, 34054551, 23508810, 12620811, 34547282
- CDK8: ExTRI2; PMID 12730683
- NSFL1C: ExTRI2; PMID 24296316
- DOCK3: ExTRI2; PMID 21750657
- CXCL10: ExTRI2 (2 up, 0 down); PMID 29253460, 37790522
- CDK6 (cyclin dependent kinase 6): ExTRI2; PMID 19372585
- PLAUR: ExTRI2 (2 up, 0 down); PMID 10772921, 18247343
- MAPKAPK2: ExTRI2; PMID 18509476
- CHRD: ExTRI2; PMID 38067102
- CYBA: ExTRI2; PMID 24296316
- TLR2: ExTRI2 (2 up, 0 down); PMID 35652821
- DMD: ExTRI2; PMID 15963030
- SPP1: ExTRI2 (2 up, 0 down); PMID 19798549, 22420753
- BCRP1: ExTRI2; PMID 33116832
- VWF: ExTRI2 (2 up, 0 down); PMID 24081657, 22718838
- HSP90AA1 (heat shock protein 90 alpha family class A member 1): ExTRI2; PMID 23972231
- PGR: ExTRI2; PMID 24096540
- CYBB: ExTRI2 (2 up, 0 down); PMID 29154191
- IL1B: ExTRI2 (6 up, 0 down); PMID 25107911, 11533055, 9510209, 30463946, 20473500
- RHOG: ExTRI2; PMID 29196061
- VCAM1: ExTRI2 (3 up, 0 down); PMID 15175347, 30301839, 22361510, 29339086, 17660390
- SREBF2: ExTRI2; PMID 23166513
- SLC9A1: ExTRI2 (9 up, 4 down); PMID 8798382, 15535843, 31181118, 18953413, 8626403, 17332506, 27302366, 22683701 and 2 more
- SRF: ExTRI2 (24 up, 1 down); PMID 11050239, 15610731, 26363224, 27689009, 11259397, 16243315, 12119292, 23912594 and 23 more
- SLC12A3: ExTRI2; PMID 29131070
- ARHGAP42 (Rho GTPase activating protein 42): ExTRI2 (2 up, 0 down); PMID 28112683, 31886719, 29099324
- CHPF: ExTRI2 (4 up, 0 down); PMID 28608941
- PTP4A3: ExTRI2; PMID 22825514
- LGALS3: ExTRI2 (2 up, 0 down); PMID 25001480, 23118221
- MAPK8: ExTRI2 (8 up, 2 down); PMID 21949871, 14675172, 10442633, 9790925, 23741249, 30536538, 29940159
- AGT: ExTRI2 (2 up, 0 down); PMID 21131638, 36625201
- VASP: ExTRI2 (5 up, 0 down); PMID 14679200, 24691407, 16046415
- PIKFYVE: ExTRI2; PMID 14681219
- PGP: ExTRI2 (2 up, 0 down); PMID 24311454
- CTSB: ExTRI2; PMID 20215403
- TRPA1: ExTRI2; PMID 36115115
- MDM2: ExTRI2; PMID 22907703
- PKN2: ExTRI2 (2 up, 0 down); PMID 31564129, 18835241, 31456795
- HDGF: ExTRI2; PMID 29467272
- SELE: ExTRI2; PMID 14630701
- SRC: ExTRI2 (3 up, 0 down); PMID 35830815, 31692057, 21968138
- VHL: ExTRI2 (4 up, 1 down); PMID 14583436, 15386385
- EDA: ExTRI2 (3 up, 0 down); PMID 15901767, 35354317
- PON2: ExTRI2 (2 up, 0 down); PMID 36249275
- LPP: ExTRI2; PMID 16397143
- CXCL12: ExTRI2; PMID 29454793
- CX3CR1: ExTRI2 (2 up, 0 down); PMID 27692539
- RTN4: ExTRI2; PMID 19901030
- FHL2 (four and a half LIM domains 2): ExTRI2; PMID 15610731, 22456196, 20592280
- TGFB1I1: ExTRI2 (2 up, 0 down); PMID 17299801
- CD44: ExTRI2 (4 up, 0 down); PMID 15992376, 16283486
- ROCK2: ExTRI2 (25 up, 9 down); PMID 20347825, 18559669, 17699803, 12530938, 28035042, 7493923, 31564129, 28329735 and 69 more
- CXCL8: ExTRI2 (15 up, 0 down); PMID 36369000, 12244193, 17227815, 12169092, 22783434, 16884694, 12584113, 10807767 and 1 more
- CFL2: ExTRI2; PMID 20675376, 19799911, 17562852
- AKAP13: ExTRI2; PMID 11696353, 10554372
- EGR1: ExTRI2 (3 up, 0 down); PMID 10785371, 17716670, 26363224
- ROCK1: ExTRI2 (27 up, 4 down); PMID 29039493, 31140617, 20347825, 32774703, 28743511, 10845663, 21756816, 28035042 and 57 more
- TEK: ExTRI2; PMID 32928251
- ACTR2: ExTRI2; PMID 25485583, 19365637
- MET: ExTRI2; PMID 31590238
- CCL3: ExTRI2 (3 up, 0 down); PMID 35106464, 23559363, 16705092
- IGF1: ExTRI2; PMID 29535813
- CD68: ExTRI2 (2 up, 0 down); PMID 29142175, 25494542
- S100A4: ExTRI2; PMID 32767681
- NLRP3: ExTRI2 (2 up, 0 down); PMID 35652821
- OAS1: ExTRI2; PMID 37790522
- FLNB: ExTRI2; PMID 23242308
- EDN1: ExTRI2 (3 up, 0 down); PMID 26776837, 20874501, 16934677
- BAX: ExTRI2 (7 up, 2 down); PMID 17234627, 27888624, 37925134, 26409448, 28608226
- PLCG2: ExTRI2; PMID 15664190
- THBS1: ExTRI2; PMID 18045834
- LIMK2: ExTRI2 (4 up, 0 down); PMID 29751634, 11018042, 20675376, 37925134, 22328514, 28938584
- STAT3: ExTRI2 (3 up, 0 down); PMID 11598209, 31260596, 15705584
- ZHX2: ExTRI2; PMID 11457831
- HMOX1: ExTRI2 (3 up, 0 down); PMID 17881360, 36212441
- FOXM1: ExTRI2; PMID 29765517
- LDLR: ExTRI2; PMID 23166513
- PPIA: ExTRI2 (3 up, 0 down); PMID 16527992, 31533472, 28993547
- JUN: ExTRI2 (5 up, 0 down); PMID 21949871, 15068801, 11238375, 23741249, 21969564
- NOX4 (NADPH oxidase 4): ExTRI2; PMID 24872317, 31130857
- AKT1: ExTRI2 (17 up, 6 down); PMID 30521495, 33582946, 20559774, 24351810, 22049212, 22986288, 15861318, 24316235 and 16 more
- SYP: ExTRI2; PMID 34759285
